L-arginine degradation via ADI pathway in Streptococcus equi subsp. zooepidemicus (strain MGCS10565)

Class: Amino-acid degradation

Sub-pathway: carbamoyl phosphate from L-arginine
Step 1 of 2: Arginine deiminase, gene arcA (Sez_0568), UniProt B4U1S0, EC 3.5.3.6
  L-arginine + H2O = L-citrulline + NH4(+) [RHEA:19597]
  Location: Cytoplasm
  Evidence for the pathway: by sequence model
Step 2 of 2: Ornithine carbamoyltransferase, gene arcB (Sez_0570), UniProt B4U1S2, EC 2.1.3.3
  carbamoyl phosphate + L-ornithine = L-citrulline + phosphate + H(+) [RHEA:19513]
  Location: Cytoplasm
  Function: Reversibly catalyzes the transfer of the carbamoyl group from carbamoyl phosphate (CP) to the N(epsilon) atom of ornithine (ORN) to produce L-citrulline.
  Evidence for the pathway: by sequence model
